Role of ceramides in neuronal apoptosis
Ceramides in Alzheimer's Disease: Key Mediators of Neuronal Apoptosis Induced by Oxidative Stress and Aβ Accumulation. Maja Jazvinšćak Jembrek, et al. Oxid Med Cell Longev. 2015;2015:346783. PMC4458271, F2

Role of ceramides in neuronal apoptosis. Overexpressed ceramides may provoke apoptosis by directly participating in ROS generation, through modulation of mitogen-activated protein kinases (MAPKs) signalling pathways, and by inhibition of prosurvival phosphatidylinositol 3-kinase (PI3-K)/Akt pathway via protein phosphatase 2A (PP2A) dephosphorylation, leading to activation of Bad and glycogen synthase 3β (GSK-3β). These cascades of biochemical alterations ultimately lead to neuronal death by diverse mechanisms, including depolarization and permeabilization of mitochondria (Δψ m), Bcl-2 depletion and Bax increase, cytochrome c release, and caspase-3 activation.

Candidate Homo sapiens genes, from OCR of the figure and alias matching: UROS, BAD, BAX
Candidate Mus musculus genes, from OCR of the figure and alias matching: Uros, Bad, Bax
